N-Acetyl-D-glucosaminyldiphosphodolichol
KEGG glycan G00001
Also called: (GlcNAc)1 (PP-Dol)1

[Properties]
Mass: 203.2 (PP-Dol)
Composition: (GlcNAc)1 (PP-Dol)1

[Pathways]
N-Glycan biosynthesis (map00510)
Metabolic pathways (map01100)

[Modules]
N-glycan precursor biosynthesis (M00055)

[Comment]
Same as: C04500
